Relations of Homo sapiens PRR32 in Comparative Toxicogenomics Database, through Pathway Commons

PRR32 is affected by aflatoxin B1 [PMID 27153756]; sodium arsenite [PMID 29301061]; valproic acid [PMID 29154799].